Ortholog: poly(ADP-ribose) glycohydrolase ARH3
KEGG ortholog K11687
Symbol: ADPRHL2
EC: 3.2.1.143

Pathways
* Base excision repair (map03410)

Diseases
* Neurodegeneration, childhood-onset, stress-induced, with variable ataxia and seizures (H02572)

Functional classification
* Enzymes > 3. Hydrolases > 3.2  Glycosylases > 3.2.1  Glycosidases, i.e. enzymes that hydrolyse O- and S-glycosyl compounds > 3.2.1.143  poly(ADP-ribose) glycohydrolase

Genes in model organisms
* Homo sapiens (human): ADPRS
* Mus musculus (house mouse): Adprs
* Rattus norvegicus (rat): Adprs
* Danio rerio (zebrafish): adprs

Cross-references
* GO: 0004649

References
* Oka S et al. Identification and characterization of a mammalian 39-kDa poly(ADP-ribose) glycohydrolase. J Biol Chem 281:705-13 (2006) doi:10.1074/jbc.M510290200
